photon (380 to 750 nm, visible spectrum) (cpd30510) in ModelSEED biochemistry

Consumed in:
- photon (380 to 750 nm, visible spectrum) [third compartment] <=> 4.26984e-05 photon (281 to 306 nm, UVB) [inside] + 0.0882531 photon (406 to 454 nm, indigo/blue) [outside] + 0.187391 photon (378 to 482 nm, violet/blue) [outside] + 0.114958 photon (417 to 472 nm, indigo/blue) [outside] + 0.195815 photon (451 to 526 nm, blue/green) [inside] + 0.185664 photon (608 to 666 nm, orange/red) [outside] + 0.0836165 photon (659 to 684 nm, red) [outside] + 0.0944049 photon (662 to 691 nm, red) [outside] (rxn34330)
- photon (380 to 750 nm, visible spectrum) [third compartment] <=> 0.00912663 photon (281 to 306 nm, UVB) [inside] + 0.107054 photon (406 to 454 nm, indigo/blue) [outside] + 0.224062 photon (378 to 482 nm, violet/blue) [outside] + 0.133592 photon (417 to 472 nm, indigo/blue) [outside] + 0.209677 photon (451 to 526 nm, blue/green) [inside] + 0.171752 photon (608 to 666 nm, orange/red) [outside] + 0.0728979 photon (659 to 684 nm, red) [outside] + 0.0843155 photon (662 to 691 nm, red) [outside] (rxn34331)
- photon (380 to 750 nm, visible spectrum) [third compartment] <=> 1.65225e-05 photon (281 to 306 nm, UVB) [inside] + 0.00999388 photon (406 to 454 nm, indigo/blue) [outside] + 0.0246023 photon (378 to 482 nm, violet/blue) [outside] + 0.0162762 photon (417 to 472 nm, indigo/blue) [outside] + 0.053691 photon (451 to 526 nm, blue/green) [inside] + 0.229913 photon (608 to 666 nm, orange/red) [outside] + 0.127541 photon (659 to 684 nm, red) [outside] + 0.152917 photon (662 to 691 nm, red) [outside] (rxn34332)
- photon (380 to 750 nm, visible spectrum) [third compartment] <=> 0.0226083 photon (281 to 306 nm, UVB) [inside] + 0.152956 photon (406 to 454 nm, indigo/blue) [outside] + 0.231224 photon (378 to 482 nm, violet/blue) [outside] + 0.152106 photon (417 to 472 nm, indigo/blue) [outside] + 0.110378 photon (451 to 526 nm, blue/green) [inside] + 0.159332 photon (608 to 666 nm, orange/red) [outside] + 0.0351273 photon (659 to 684 nm, red) [outside] + 0.037872 photon (662 to 691 nm, red) [outside] (rxn34333)
- photon (380 to 750 nm, visible spectrum) [third compartment] <=> 9.86916e-05 photon (281 to 306 nm, UVB) [inside] + 0.0979155 photon (406 to 454 nm, indigo/blue) [outside] + 0.15074 photon (378 to 482 nm, violet/blue) [outside] + 0.107797 photon (417 to 472 nm, indigo/blue) [outside] + 0.111377 photon (451 to 526 nm, blue/green) [inside] + 0.194659 photon (608 to 666 nm, orange/red) [outside] + 0.0307226 photon (659 to 684 nm, red) [outside] + 0.0313578 photon (662 to 691 nm, red) [outside] (rxn34334)
- photon (380 to 750 nm, visible spectrum) [third compartment] <=> 0.12093 photon (406 to 454 nm, indigo/blue) [inside] + 0.191655 photon (378 to 482 nm, violet/blue) [inside] + 0.134004 photon (417 to 472 nm, indigo/blue) [inside] + 0.190838 photon (451 to 526 nm, blue/green) [outside] + 0.119049 photon (608 to 666 nm, orange/red) [inside] + 0.0401929 photon (659 to 684 nm, red) [inside] + 0.0452113 photon (662 to 691 nm, red) [inside] (rxn34335)
- photon (380 to 750 nm, visible spectrum) [third compartment] <=> 0.0151965 photon (406 to 454 nm, indigo/blue) [inside] + 0.0328055 photon (378 to 482 nm, violet/blue) [inside] + 0.02772 photon (417 to 472 nm, indigo/blue) [inside] + 0.0581938 photon (451 to 526 nm, blue/green) [outside] + 0.242893 photon (608 to 666 nm, orange/red) [inside] + 0.0514568 photon (659 to 684 nm, red) [inside] + 0.0536969 photon (662 to 691 nm, red) [inside] (rxn34336)
- photon (380 to 750 nm, visible spectrum) [third compartment] <=> 4.11266e-05 photon (281 to 306 nm, UVB) [inside] + 0.0754123 photon (406 to 454 nm, indigo/blue) [outside] + 0.117406 photon (378 to 482 nm, violet/blue) [outside] + 0.0830332 photon (417 to 472 nm, indigo/blue) [outside] + 0.0941283 photon (451 to 526 nm, blue/green) [inside] + 0.20333 photon (608 to 666 nm, orange/red) [outside] + 0.0570026 photon (659 to 684 nm, red) [outside] + 0.0643077 photon (662 to 691 nm, red) [outside] (rxn34337)
- photon (380 to 750 nm, visible spectrum) [third compartment] <=> 0.000222204 photon (281 to 306 nm, UVB) [inside] + 0.00711767 photon (406 to 454 nm, indigo/blue) [outside] + 0.0459156 photon (378 to 482 nm, violet/blue) [outside] + 0.0273521 photon (417 to 472 nm, indigo/blue) [outside] + 0.151853 photon (451 to 526 nm, blue/green) [inside] + 0.256809 photon (608 to 666 nm, orange/red) [outside] + 0.0703213 photon (659 to 684 nm, red) [outside] + 0.0753153 photon (662 to 691 nm, red) [outside] (rxn34338)
- photon (380 to 750 nm, visible spectrum) [outside] <=> 0.870291 photon (608 to 666 nm, orange/red) [inside] + 0.274325 photon (659 to 684 nm, red) [inside] + 0.195494 photon (662 to 691 nm, red) [inside] (rxn34339)
- photon (380 to 750 nm, visible spectrum) [outside] <=> 0.265728 photon (608 to 666 nm, orange/red) [inside] + 0.660147 photon (659 to 684 nm, red) [inside] + 0.725321 photon (662 to 691 nm, red) [inside] (rxn34340)
- photon (380 to 750 nm, visible spectrum) [outside] <=> 0.220794 photon (608 to 666 nm, orange/red) [inside] + 0.638343 photon (659 to 684 nm, red) [inside] + 0.733622 photon (662 to 691 nm, red) [inside] (rxn34341)